MNXR197591: delphinidin 3',5'-O-glucosyltransferase

Reaction: 2 UDP + Ternatin C5 + 2 H(+) = 2 UDP-alpha-D-glucose + Delphinidin 3-O-(6-O-malonyl-beta-D-glucoside)
Mass and charge balanced.
Compounds:
- UDP (MNXM1102128; chebi:58223), C9H11N2O12P2, charge -3, SMILES O=C1C=CN([C@@H]2O[C@H](COP(=O)([O-])OP(=O)([O-])[O-])[C@@H](O)[C@H]2O)C(=O)N1
- Ternatin C5 (MNXM1371483; seedM:cpd15019), C36H41O25, charge -1, SMILES O=C([O-])CC(=O)OC[C@H]1O[C@@H](OC2=C(C3=CC(O[C@H]4O[C@@H](CO)[C@H](O)[C@@H](O)[C@@H]4O)=C(O)C(O[C@@H]4O[C@H](CO)[C@@H](O)[C@H](O)[C@H]4O)=C3)OC3=CC(O)=CC(=O)C3=C2)[C@H](O)[C@@H](O)[C@@H]1O
- H(+) (MNXM1; mnx:PROTON), H, charge 1, SMILES [H+]
- UDP-alpha-D-glucose (MNXM1364019; chebi:58885), C15H22N2O17P2, charge -2, SMILES O=C1C=CN([C@@H]2O[C@H](COP(=O)([O-])OP(=O)([O-])O[C@H]3O[C@H](CO)[C@@H](O)[C@H](O)[C@H]3O)[C@@H](O)[C@H]2O)C(=O)N1
- Delphinidin 3-O-(6-O-malonyl-beta-D-glucoside) (MNXM1371396; seedM:cpd15017), C24H21O15, charge -1, SMILES O=C([O-])CC(=O)OC[C@H]1O[C@@H](OC2=C(C3=CC(O)=C(O)C(O)=C3)OC3=CC(O)=CC(=O)C3=C2)[C@H](O)[C@@H](O)[C@@H]1O
EC numbers: 2.4.1.249 (delphinidin 3',5'-O-glucosyltransferase)

The same reaction in each source database:
- ModelSEED rxn23654 (delphinidin 3',5'-O-glucosyltransferase; RXN-13411.c): delphinidin 3-O-(6''-O-malonyl)-beta-glucoside + 2 UDP-GLUCOSE = 2 UDP + Ternatin C5
- ModelSEED rxn37188 (delphinidin 3',5'-O-glucosyltransferase; RXN-13411.c.metaexp.CPD-12575): 2 UDP-glucose + delphinidin 3-O-(6''-O-malonyl)-beta-glucoside = 2 UDP + Ternatin C5
- ModelSEED rxn39988 (UDP-glucose:delphinidin 3-O-(6''-O-malonyl)-beta-D-glucoside 3',5'-O-glucosyltransferase): 2 UDP-glucose + Delphinidin 3-O-(6-O-malonyl-beta-D-glucoside) = 2 UDP + Ternatin C5
